MNXR106163: Resistance-Nodulation-Cell Division (RND)

Reaction: hydrogencarbonate [side 1] + Glutathionyl-leuc4 [side 1] + prostaglandin B2 [side 2] = hydrogencarbonate [side 2] + Glutathionyl-leuc4 [side 2] + prostaglandin B2 [side 1]
Mass and charge balanced. Transport between compartments.
Compounds:
- hydrogencarbonate (MNXM1094693; chebi:17544), CHO3, charge -1, SMILES [H]OC(=O)[O-]
- Glutathionyl-leuc4 (MNXM162246; biggM:HC02199)
- prostaglandin B2 (MNXM727777; chebi:133391), C20H29O4, charge -1, SMILES CCCCC[C@H](O)/C=C/C1=C(C/C=C\CCCC(=O)[O-])C(=O)CC1
EC numbers: 2.A.60.1.5

The same reaction in each source database:
- BiGG r2266 (Resistance-Nodulation-Cell Division (RND)): Bicarbonate [extracellular] + Glutathionyl-leuc4 [extracellular] + Prostaglandin-b2 [cytosol] = Bicarbonate [cytosol] + Glutathionyl-leuc4 [cytosol] + Prostaglandin-b2 [extracellular]
